# Prmt5, protein arginine N-methyltransferase 5 (Mus musculus)

Lipid-related gene in the LIPID MAPS Proteome Database (LMP004033). Gene ID 27374. UniProt Q8CIG8.

Synonyms: Jbp1; Skb1
Alternate names: protein arginine N-methyltransferase 5; SKB1 homolog; Jak-binding protein 1; shk1 kinase-binding protein 1 homolog; histone-arginine N-methyltransferase PRMT5
Map Location: 14 C1 14
EC Number: 2.1.1.-
Catalytic Activity: S-adenosyl-L-methionine + arginine-[histone] = S-adenosyl-L-homocysteine + N(omega)-methyl-arginine-[histone].
Enzyme Regulation: Activity is increased by EGF, HGF, FGF1 or FGF2 treatments, and slightly decreased by NGF treatment. {ECO:0000250}.
Function: Arginine methyltransferase that can both catalyze the formation of omega-N monomethylarginine (MMA) and symmetrical dimethylarginine (sDMA), with a preference for the formation of MMA. Specifically mediates the symmetrical dimethylation of arginine residues in the small nuclear ribonucleoproteins Sm D1 (SNRPD1) and Sm D3 (SNRPD3); such methylation being required for the assembly and biogenesis of snRNP core particles. Methylates SUPT5H. Mono- and dimethylates arginine residues of myelin basic protein (MBP) in vitro. Plays a role in the assembly of snRNP core particles. May play a role in cytokine-activated transduction pathways. Negatively regulates cyclin E1 promoter activity and cellular proliferation. May regulate the SUPT5H transcriptional elongation properties. May be part of a pathway that is connected to a chloride current, possibly through cytoskeletal rearrangement. Methylates histone H2A and H4 'Arg-3' during germ cell development. Methylates histone H3 'Arg-8', which may repress transcription. Methylates the Piwi proteins (PIWIL1, PIWIL2 and PIWIL4), methylation of Piwi proteins being required for the interaction with Tudor domain-containing proteins and subsequent localization to the meiotic nuage. Methylates RPS10. Attenuates EGF signaling through the MAPK1/MAPK3 pathway acting at 2 levels. First, monomethylates EGFR; this enhances EGFR 'Tyr-1197' phosphorylation and PTPN6 recruitment, eventually leading to reduced SOS1 phosphorylation. Second, methylates RAF1 and probably BRAF, hence destabilizing these 2 signaling proteins and reducing their catalytic activity. Required for induction of E-selectin and VCAM-1, on the endothelial cells surface at sites of inflammation. Methylates HOXA9. Methylates and regulates SRGAP2 which is involved in cell migration and differentiation. Acts as a transcriptional corepressor in CRY1-mediated repression of the core circadian component PER1 by regulating the H4R3 dimethylation at the PER1 promoter. {ECO:0000269 PubMed:15485929, ECO:0000269 PubMed:19584108, ECO:0000269 PubMed:19858291, ECO:0000269 PubMed:21917714, ECO:0000269 PubMed:23133559}.
Similarity: Belongs to the class I-like SAM-binding methyltransferase superfamily. Protein arginine N- methyltransferase family. {ECO:0000255 PROSITE-ProRule:PRU01015}.
Similarity: Contains 1 SAM-dependent MTase PRMT-type domain. {ECO:0000255 PROSITE-ProRule:PRU01015}.
Subcellular Location: Cytoplasm {ECO:0000250}. Nucleus {ECO:0000269 PubMed:22872859}.
Subunit: Forms, at least, homodimers and homotetramers. Component of the methylosome, a 20S complex containing at least CLNS1A/pICln, PRMT5/SKB1 and WDR77/MEP50. Component of a high molecular weight E2F-pocket protein complex, CERC (cyclin E1 repressor complex). Also interacts with Sm proteins, JAK2 and SSTR1. Associates with SWI/SNF remodeling complexes containing SMARCA2 and SMARCA4. Interacts with LSM11, PRMT7 and SNRPD3. Interacts with COPRS; promoting its recruitment on histone H4 (By similarity). Interacts with PRDM1. Interacts with RPS10. Interacts with EGFR; methylates EGFR and stimulates EGFR-mediated ERK activation (By similarity). Interacts with BRAF and with active RAF1 (By similarity). Interacts with HOXA9 (By similarity). Interacts with SRGAP2. Interacts with EPB41L3; this modulates methylation of target proteins (By similarity). Found in a complex with COPRS, RUNX1 and CBFB. Interacts with CHTOP; the interaction symmetrically methylates CHTOP, but seems to require the presence of PRMT1. Interacts with IWS1 (By similarity). Interacts with CRY1. {ECO:0000250, ECO:0000269 PubMed:16699504, ECO:0000269 PubMed:19858291, ECO:0000269 PubMed:22193545, ECO:0000269 PubMed:22872859, ECO:0000269 PubMed:23133559}.
KEGG pathways: RNA transport
Reactome pathways: RMTs methylate histone arginines; snRNP Assembly
GO function: chromatin binding (IMP); core promoter sequence-specific DNA binding (IDA); histone-arginine N-methyltransferase activity (IBA); methyltransferase activity (ISO); protein-arginine omega-N symmetric methyltransferase activity (ISS); ribonucleoprotein complex binding (IEA); transcription corepressor activity (IMP)
GO process: circadian regulation of gene expression (IMP); endothelial cell activation (IEA); histone arginine methylation (IBA); histone H4-R3 methylation (IMP); negative regulation of transcription from RNA polymerase II promoter (IMP); peptidyl-arginine methylation (ISS); peptidyl-arginine methylation, to symmetrical-dimethyl arginine (IBA); peptidyl-arginine N-methylation (ISO); spliceosomal snRNP assembly (ISS); transcription, DNA-templated (IEA)
GO component: cytosol (ISS); methylosome (ISS); nucleus (IDA)
Domains: Protein arginine N-methyltransferase; Protein arginine N-methyltransferase PRMT5; S-adenosyl-L-methionine-dependent methyltransferase